[Pyruvate dehydrogenase [acetyl-transferring]]-phosphatase 1, mitochondrial (gene PDP1, UniProt Q9P0J1, HMDBP08786, locus 8q22.1); also called PDP 1, PDPC 1, Protein phosphatase 2C, Pyruvate dehydrogenase phosphatase catalytic subunit 1

Organism: Homo sapiens
EC: 3.1.3.43
Location: Mitochondrion matrix
General function: Involved in catalytic activity
Specific function: Catalyzes the dephosphorylation and concomitant reactivation of the alpha subunit of the E1 component of the pyruvate dehydrogenase complex (By similarity).
Domains: PP2C (PF00481)

Reactions:
[Pyruvate dehydrogenase (acetyl-transferring)] phosphate + Water = [pyruvate dehydrogenase (acetyl-transferring)] + Phosphate (experimental data)

Associated metabolites:
Magnesium; Phosphate; Water

Gene Ontology:
Biological process: peptidyl-threonine dephosphorylation; pyruvate metabolic process; regulation of acetyl-CoA biosynthetic process from pyruvate
Cellular component: mitochondrial matrix
Component: macromolecular complex; protein complex; protein serine/threonine phosphatase complex
Function: phosphoprotein phosphatase activity; protein serine/threonine phosphatase activity; catalytic activity; hydrolase activity; phosphoric ester hydrolase activity; hydrolase activity, acting on ester bonds; phosphatase activity
Molecular function: protein serine/threonine phosphatase activity; magnesium-dependent protein serine/threonine phosphatase activity; calcium ion binding; [pyruvate dehydrogenase (lipoamide)] phosphatase activity
Process: dephosphorylation; metabolic process; cellular metabolic process; phosphorus metabolic process; phosphate metabolic process; protein amino acid dephosphorylation

References:
PMID 14702039, PMID 15489334, PMID 10931946, PMID 19608861, PMID 15855260